RHEA:32779: Co(2+)(out) + ATP + H2O = Co(2+)(in) + ADP + phosphate + H(+)

Participants:
- Co(2+) [cobalt(2+)] (outside): CHEBI:48828; formula Co, charge 2; SMILES [Co+2]
- ATP [ATP(4−)]: CHEBI:30616; formula C10H12N5O13P3, charge -4; SMILES Nc1ncnc2c1ncn2[C@@H]1O[C@H](COP(=O)([O-])OP(=O)([O-])OP(=O)([O-])[O-])[C@@H](O)[C@H]1O
- H2O [water]: CHEBI:15377; formula H2O, charge 0; SMILES O
- Co(2+) [cobalt(2+)] (inside): CHEBI:48828; formula Co, charge 2; SMILES [Co+2]
- ADP [ADP(3−)]: CHEBI:456216; formula C10H12N5O10P2, charge -3; SMILES Nc1ncnc2c1ncn2[C@@H]1O[C@H](COP(=O)([O-])OP(=O)([O-])[O-])[C@@H](O)[C@H]1O
- phosphate [hydrogenphosphate]: CHEBI:43474; formula HO4P, charge -2; SMILES O=P([O-])([O-])O
- H(+) [hydron]: CHEBI:15378; formula H, charge 1; SMILES [H+]
Reaction SMILES (left to right): [Co+2].NC1=NC=NC2=C1N=CN2[C@@H]1O[C@H](COP(=O)([O-])OP(=O)([O-])OP(=O)([O-])[O-])[C@@H](O)[C@H]1O.[H]O[H]>>[Co+2].NC1=NC=NC2=C1N=CN2[C@@H]1O[C@H](COP(=O)([O-])OP(=O)([O-])[O-])[C@@H](O)[C@H]1O.O=P([O-])([O-])O.[H+]
Status: approved, transport across a membrane, chemically balanced.
Gene Ontology function: GO:0032778 P-type cobalt transporter activity
Cross-references: MetaCyc TRANS-RXN-459

Enzymes curated in Swiss-Prot (2 proteins, 2 organisms):
- Mycobacterium tuberculosis (strain CDC 1551 / Oshkosh): ctpD, Probable cobalt/nickel-exporting P-type ATPase (P9WPT2)
- Mycolicibacterium smegmatis (strain ATCC 700084 / mc(2)155) (Mycobacterium smegmatis): ctpD, Probable cobalt/nickel-exporting P-type ATPase (A0R3A7)

Literature: PMID:780341, PMID:3536881
